MNXR145983: phosphatidylglycerol phosphate phosphatase (periplasm, n-C16:1)

Reaction: Phosphatidylglycerol dihexadec-9-enoyl (MNXM739993) + phosphate (MNXM9) = Phosphatidylglycerophosphate dihexadec-9-enoyl (MNXM739996) + H2O (WATER)
Not balanced or not checked.
Compounds:
- Phosphatidylglycerol dihexadec-9-enoyl (MNXM739993; seedM:cpd15539)
- phosphate (MNXM9; chebi:43474), HO4P, charge -2, SMILES [H]OP(=O)([O-])[O-]
- Phosphatidylglycerophosphate dihexadec-9-enoyl (MNXM739996; seedM:cpd15546)
- H2O (WATER; mnx:WATER), H2O, charge 0, SMILES [H]O[H]
EC numbers: 3.1.3.27 (phosphatidylglycerophosphatase)

The same reaction in each source database:
- ModelSEED rxn09105 (phosphatidylglycerol phosphate phosphatase (periplasm, n-C16:1); PGPP161pp; phosphatidylglycerol phosphate phosphatase (n-C16:1)): H2O + Phosphatidylglycerophosphate dihexadec-9-enoyl = Phosphate + H+ + Phosphatidylglycerol dihexadec-9-enoyl
- ModelSEED rxn30053 (phosphatidylglycerol phosphate phosphatase (n-C16:1); PGPP161): H2O + Phosphatidylglycerophosphate dihexadec-9-enoyl = Phosphate + H+ + Phosphatidylglycerol dihexadec-9-enoyl
